ADRA2A (adrenergic, alpha-2A-, receptor)
Signalling relations curated in SPIKE. Organism: Homo sapiens.

- Member of: Rhodopsin-alpha (family)